Alanine, aspartate and glutamate metabolism and Arginine and proline metabolism and Glyoxylate and dicarboxylate metabolism and Nitrogen metabolism in Kluyveromyces lactis NRRL Y-1140
Subsystem of OptFlux repository model iOD907, a genome-scale metabolic model of Kluyveromyces lactis NRRL Y-1140. It holds 1 reaction and 1 gene.

1. R00253 C3 (ATP+L-Glutamate+NH3=>ADP+Orthophosphate+L-Glutamine) (01664), EC 6.3.1.2
   C00014 NH3 + C00025 L-Glutamate + C00002 ATP => C00064 L-Glutamine + C00008 ADP + C00009 Orthophosphate  (cytoplasmic)
   Genes: GLN1_KLLA0E06293g